L-fucose metabolism in Escherichia coli O8 (strain IAI1)

Class: Carbohydrate metabolism

Member: L-fucose mutarotase, gene fucU (ECIAI1_2914), UniProt B7LXM0, EC 5.1.3.29
  alpha-L-fucose = beta-L-fucose [RHEA:25580]
  Location: Cytoplasm
  Evidence for the pathway: by sequence model
